Ganglioside GD1a(NeuGc/NeuAc)(d20:0)

SwissLipids class SLM:000758405.
Synonyms: alpha-N-glycoloylneuraminosyl-(2->3)-beta-D-galactosyl-(1->3)-N-acetyl-beta-D-galactosaminyl-(1->4)-[N-acetyl-alpha-neuraminosyl-(2->3)]-beta-D-galactosyl-(1->4)-beta-D-glucosyl-(1<->1')-ceramide(d20:0)(2-)
Parent class: alpha-N-glycoloylneuraminosyl-(2->3)-beta-D-galactosyl-(1->3)-N-acetyl-beta-D-galactosaminyl-(1->4)-[N-acetyl-alpha-neuraminosyl-(2->3)]-beta-D-galactosyl-(1->4)-beta-D-glucosyl-(11')-ceramide(2-)
Formula: C69H117N4O40R
SMILES: [C@@]1(O[C@H]2[C@H]([C@H](O[C@H]([C@@H]2O)O[C@@H]3[C@H](O[C@@H](OC[C@@H]([C@@H](CCCCCCCCCCCCCCCCC)O)NC(=O)*)[C@@H]([C@H]3O)O)CO)CO)O[C@H]4[C@@H]([C@H]([C@@H](O)[C@H](O4)CO)O[C@@H]5O[C@@H]([C@@H]([C@@H]([C@H]5O)O[C@]6(O[C@]([C@@H]([C@H](C6)O)NC(CO)=O)([C@@H]([C@@H](CO)O)O)[H])C([O-])=O)O)CO)NC(C)=O)(O[C@]([C@H](NC(=O)C)[C@H](C1)O)([C@@H]([C@H](O)CO)O)[H])C([O-])=O
ChEBI: CHEBI:142331
Lipid structures in the class: 85